usp40 (ZFIN:ZDB-GENE-060518-5)
Organism: Danio rerio
Type: Gene Ontology causal activity model

Annotated activities:
- usp40 acts causally upstream of or within pronephric glomerulus development [mutant phenotype: PMID 28148530]